Category: Anaplastic astrocytoma
Organism: Homo sapiens
Source: DisGeNet, disease

Members (27):
1. ACVR1, AR, BRAF, DLL3, ESR1, ESR2, FGFR1, HEY1, HEY2, HGF, HIF1A, IDH1, IDH2, KIAA1549, KRAS, LATS1, LATS2, MET, MMP3, MMP9, NCOA3, NDRG1, NF1, NOTCH1, NOTCH2, NTRK2, PTPN11